A KEGG ortholog group

Pathways
* Glycolysis / Gluconeogenesis
* Galactose metabolism
* Amino sugar and nucleotide sugar metabolism

Functional classification
* KEGG pathway modules > Functional set > Metabolism > Nucleotide sugar > M00361  Nucleotide sugar biosynthesis, eukaryotes
* Enzymes > 5. Isomerases > 5.1  Racemases and epimerases > 5.1.3  Acting on carbohydrates and derivatives > 5.1.3.2  UDP-glucose 4-epimerase
* Enzymes > 5. Isomerases > 5.1  Racemases and epimerases > 5.1.3  Acting on carbohydrates and derivatives > 5.1.3.3  aldose 1-epimerase

The ortholog described above: UDP-glucose 4-epimerase / aldose 1-epimerase
KEGG ortholog K15917
Symbol: GAL10
EC: 5.1.3.2, 5.1.3.3

References
* Majumdar S et al. UDPgalactose 4-epimerase from Saccharomyces cerevisiae. A bifunctional enzyme with aldose 1-epimerase activity. Eur J Biochem 271:753-9 (2004)
